Pathway figure: Ratiometric Quantitation of Thiol Metabolites using Non-Isotopic Mass Tags
Paper: Ratiometric Quantitation of Thiol Metabolites using Non-Isotopic Mass Tags. Xiaofeng Zhao, et al. Anal Chim Acta. 2018 Dec 11;1037:274-280. PMC6176725, Figure 1

Caption: A. Structure and molecular weight of thiols that participate in the sulfur metabolic pathway. B. Alkyl maleimides are reacted with reduced thiol in 80% acetonitrile solution with 5 mM ammonium formate at pH 8. Tagged thiols were combined at 1:1 ratio and analyzed by HILIC-MS/MS. The mass tags yield differing molecular weights but identical retention times by HILIC separation.
